Organism: Homo sapiens
General function: Involved in acetyltransferase activity
Domains: Acetyltransf_2 (PF00797)

## Associated metabolites
3-Aminosalicylic acid

## Gene Ontology
Function: acyltransferase activity; acetyltransferase activity; transferase activity, transferring acyl groups other than amino-acyl groups; transferase activity, transferring acyl groups; transferase activity; catalytic activity
Process: metabolic process

Protein: NAT2 (UniProt Q1HRY3, HMDBP11525)